EC 1.3.1.20: trans-1,2-dihydrobenzene-1,2-diol dehydrogenase

Class: Oxidoreductases (EC 1.-.-.-) > Acting on the CH-CH group of donors (EC 1.3.-.-) > With NAD(+) or NADP(+) as acceptor (EC 1.3.1.-)
Reaction catalysed:
- (1R,2R)-1,2-dihydrobenzene-1,2-diol + NADP(+) = catechol + NADPH + H(+)
- (1S,2S)-1,2-dihydrobenzene-1,2-diol + NADP(+) = catechol + NADPH + H(+)
Rhea reactions: (1R,2R)-1,2-dihydrobenzene-1,2-diol + NADP(+) = catechol + NADPH + H(+) (RHEA:16729); (1S,2S)-1,2-dihydrobenzene-1,2-diol + NADP(+) = catechol + NADPH + H(+) (RHEA:65220)
Pathways recorded on its proteins:
- Steroid metabolism (5)

Swiss-Prot proteins (17 in 12 organisms):
- Bos taurus (Bovine): DHDH (Q148L6)
- Canis lupus familiaris (Dog) (Canis familiaris): DHDH (Q9TV68)
- Danio rerio (Zebrafish) (Brachydanio rerio): dhdh (Q642M9)
- Homo sapiens (Human): AKR1C1 (Q04828), AKR1C2 (P52895), DHDH (Q9UQ10)
- Macaca fascicularis (Crab-eating macaque) (Cynomolgus monkey): AKR1C1 (Q95JH7), DHDH (Q9TQS6)
- Macaca fuscata fuscata (Japanese macaque): AKR1C1 (Q95JH6), DHDH (Q7JK39)
- Mus musculus (Mouse): Dhdh (Q9DBB8)
- Oryctolagus cuniculus (Rabbit): DHDH (Q9TV70)
- Pongo abelii (Sumatran orangutan) (Pongo pygmaeus abelii): AKR1C1 (Q5REQ0), DHDH (Q5R5J5)
- Sus scrofa (Pig): DHDH (Q9TV69)
- Xenopus laevis (African clawed frog): dhdh (Q6DKE0)
- Xenopus tropicalis (Western clawed frog) (Silurana tropicalis): dhdh (Q6DF30)
